N(alpha)-Benzyloxycarbonyl-L-leucine
KEGG compound C04335

Properties
Formula: C14H19NO4
Exact mass: 265.1314
Mol weight: 265.30

Reactions
N(alpha)-Benzyloxycarbonyl-L-leucine + H2O <=> Benzyl alcohol + CO2 + L-Leucine (R02552, EC 3.5.1.64)

Cross-references
CAS: 2018-66-8
PubChem: 6986
NIKKAJI: J71.248E
